MNXR193374: reaction in the MetaNetX namespace

Reaction: (7R,11S,16S)-7-hydroxy-ent-kauran-11,16-epoxy-19-oyl-CoA (MNXM1132436) + Acceptor (MNXM8975) = (4S)-homoplatensicyl-CoA (MNXM1132452) + a reduced two electron carrier (MNXM36)
Not balanced or not checked.
Compounds:
- (7R,11S,16S)-7-hydroxy-ent-kauran-11,16-epoxy-19-oyl-CoA (MNXM1132436; metacycM:CPD-23578), C41H60N7O19P3S, charge -4, SMILES CC(C)(COP(=O)([O-])OP(=O)([O-])OC[C@H]1O[C@@H](N2C=NC3=C2N=CN=C3N)[C@H](O)[C@@H]1OP(=O)([O-])[O-])[C@@H](O)C(=O)NCCC(=O)NCCSC(=O)C1(C)CCC[C@]2(C)[C@@H]1C[C@@H](O)[C@@]13C[C@H]4C(C[C@@H]21)OC4(C)C3
- Acceptor (MNXM8975; keggC:C00028)
- (4S)-homoplatensicyl-CoA (MNXM1132452; metacycM:CPD-23601), C41H58N7O19P3S, charge -4, SMILES C[C@@H](CCC[C@]1(C)C(=O)C=C[C@]23C[C@H]4C[C@H](O[C@@]4(C)C2)[C@H]31)C(=O)SCCNC(=O)CCNC(=O)[C@H](O)C(C)(C)COP(=O)([O-])OP(=O)([O-])OC[C@H]1O[C@@H](N2C=NC3=C2N=CN=C3N)[C@H](O)[C@@H]1OP(=O)([O-])[O-]
- a reduced two electron carrier (MNXM36; metacycM:Donor-H2), H4*, charge 0, SMILES [H][*]([H])([H])[H]

The same reaction in each source database:
- MetaCyc RXN-21738: (7R,11S,16S)-7-hydroxy-ent-kauran-11,16-epoxy-19-oyl-CoA + an oxidized electron carrier => (4S)-homoplatensicyl-CoA + a reduced two electron carrier
